Compound: NDP-aldose
KEGG compound C01599

## Reactions
  NDP + alpha-D-Aldose 1-phosphate <=> Orthophosphate + NDP-aldose (R03143, EC 2.7.7.37)
